MNXR164858: [acyl-carrier-protein] S-malonyltransferase

Reaction: malonyl[PedN acyl-carrier protein] (MNXM1089784) + CoA (MNXM727276) = a holo [PedN acyl-carrier protein] (MNXM1089800) + malonyl-CoA (MNXM1106093)
Mass and charge balanced.
Compounds:
- malonyl[PedN acyl-carrier protein] (MNXM1089784; metacycM:Malonyl-PedN-ACP), C17H26N3O11PS*2, charge -2, SMILES [*]N[C@@H](COP(=O)([O-])OCC(C)(C)[C@@H](O)C(=O)NCCC(=O)NCCSC(=O)CC(=O)[O-])C([*])=O
- CoA (MNXM727276; chebi:57287), C21H32N7O16P3S, charge -4, SMILES CC(C)(COP(=O)([O-])OP(=O)([O-])OC[C@H]1O[C@@H](N2C=NC3=C2N=CN=C3N)[C@H](O)[C@@H]1OP(=O)([O-])[O-])[C@@H](O)C(=O)NCCC(=O)NCCS
- a holo [PedN acyl-carrier protein] (MNXM1089800; metacycM:PedN-ACP), C14H25N3O8PS*2, charge -1, SMILES [*]N[C@@H](COP(=O)([O-])OCC(C)(C)[C@@H](O)C(=O)NCCC(=O)NCCS)C([*])=O
- malonyl-CoA (MNXM1106093; chebi:57384), C24H33N7O19P3S, charge -5, SMILES CC(C)(COP(=O)([O-])OP(=O)([O-])OC[C@H]1O[C@@H](N2C=NC3=C2N=CN=C3N)[C@H](O)[C@@H]1OP(=O)([O-])[O-])[C@@H](O)C(=O)NCCC(=O)NCCSC(=O)CC(=O)[O-]
EC numbers: 2.3.1.39 ([acyl-carrier-protein] S-malonyltransferase)

The same reaction in each source database:
- MetaCyc RXN-20498: malonyl-CoA + a holo [PedN acyl-carrier protein] => coenzyme A + malonyl[PedN acyl-carrier protein]
